mir23a-1 (ZFIN:ZDB-MIRNAG-050103-10)
GO-CAM causal activity model. Organism: Danio rerio.

Annotated activities:
- mir23a-1 has no recorded molecular function [GO_REF:0000015]
- mir23a-1 acts causally upstream of or within miRNA-mediated post-transcriptional gene silencing [PMID 11679670]
Other statements:
- mir23a-1 has no recorded location [GO_REF:0000015]